Pathway figure: Stereoselective Synthesis of Novel Sphingoid Bases Utilized for Exploring the Secrets of Sphinx
Paper: Stereoselective Synthesis of Novel Sphingoid Bases Utilized for Exploring the Secrets of Sphinx. Essa M. Saied, et al. Int J Mol Sci. 2021 Aug;22(15):8171. PMC8347175, F2
Candidate Homo sapiens genes, from OCR of the figure and alias matching: FADS3, DEGS1, DEGS2

Caption: Metabolism of non-canonical sphingolipids. SPT enzyme can utilize L-alanine as a substrate, instead of L-serine, which leads to the formation of a family of atypical sphingolipid metabolites. The exact metabolic pathway of this lipid family is still elusive. SPT, serine palmitoyl transferase; 3-KDHR, 3-keto-reductase; CerS, ceramide synthases; FADS3, fatty acid desaturase 3; CDase, ceramidase; DEGS1/2, desaturase 1/2; CYP4F, cytochrome P450 (CYP)4F enzymes.
